Organism: Haemophilus influenzae Rd KW20
Source: RegPrecise 3
Regulator type: Transcription factor
Regulation mode: repressor
Size: 3 genes in 2 operons
Method: comparative genomics reconstruction; positions are relative to the first gene's start codon

Regulated operons:
- nrdD. Sites: ACACTACATATTGTGT at -87 (score 5.5); GATCTATATATAGTGC at -55 (score 4.3); ACACTATATATTGGAG at -23 (score 5.1). Genes: nrdD (HI0075): Ribonucleotide reductase of class III (anaerobic), large subunit (EC 1.17.4.2).
- nrdA-nrdB. Sites: ACACATTATCTTGTGG at -87 (score 5.1); ACACTATATCTTGTGT at -56 (score 5.6). Genes: nrdA (HI1659): Ribonucleotide reductase of class Ia (aerobic), alpha subunit (EC 1.17.4.1); nrdB (HI1660): Ribonucleotide reductase of class Ia (aerobic), beta subunit (EC 1.17.4.1).

Regulon: NrdR regulon
Biological process: Deoxyribonucleotide biosynthesis
Effector: Deoxyribonucleotides
Regulator family: NrdR
Regulator locus tag: HI0943
Regulog: NrdR - Pasteurellales
